# HBV HBx to p53-mediated transcription
KEGG network element N00535, Homo sapiens
Type: Pathogen

## Definition
X -| TP53 => (CDKN1A,BAX,FAS)

## Steps
1) X inhibits TP53.
2) TP53 induces expression of (CDKN1A,BAX,FAS).

## Perturbants
K21854 (X)  X; HBV protein X

## Genes
TP53; tumor protein p53 (GeneID 7157)
CDKN1A; cyclin dependent kinase inhibitor 1A (GeneID 1026)
BAX; BCL2 associated X, apoptosis regulator (GeneID 581)
FAS; Fas cell surface death receptor (GeneID 355)

## Network maps
Hepatocellular carcinoma (nt06263)
Hepatitis B virus (HBV) (nt06162)

## Pathways
Hepatitis B (hsa05161)

## Diseases
Hepatocellular carcinoma (H00048)

## References
Park NH et al. Chronic hepatitis B in hepatocarcinogenesis. Postgrad Med J 82:507-15 (2006) doi:10.1136/pgmj.2006.047431
Lin Y et al. The transactivation and p53-interacting functions of hepatitis B virus X protein are mutually interfering but distinct. Cancer Res 57:5137-42 (1997) PMID:9371515
Lin S and Zhang YJ. Interference of Apoptosis by Hepatitis B Virus. Viruses 9:E230 (2017) doi:10.3390/v9080230
